Pathway figure: Aop-Foxo Function Downstream of IISWe propose that, downstream of the insulin receptor substrate, Chico, signaling via the IIS pathway bifurcates into two branches: Ras-Erk and PI3K-Akt
Paper: The Ras-Erk-ETS-Signaling Pathway Is a Drug Target for Longevity. Cathy Slack, et al. Cell. 2015 Jul 2;162(1):72-83. PMC4518474, F6

Caption: Model of Aop-Foxo Function Downstream of IISWe propose that, downstream of the insulin receptor substrate, Chico, signaling via the IIS pathway bifurcates into two branches: Ras-Erk and PI3K-Akt. At the transcriptional level, these two branches subsequently re-join, acting on the Aop and Foxo TFs in a non-additive manner. The two TFs then co-operatively regulate the expression of a subset of target genes required for lifespan extension.
